A drug

Properties:
Formula: C16H16O2
Exact mass: 240.1150
Mol weight: 240.30

Efficacy:
Antihyperlipidemic

This drug is Xenbucin (USAN).
KEGG drug D06337
Also called: Lisol (TN)

Cross-references:
CAS: 959-10-4
PubChem: 47207994
LigandBox: D06337
NIKKAJI: J7.192G
